Text mining of the figure suggests these Homo sapiens genes: LCN2, CISD2, LIFR, STAT3, SLC3A2, SLC7A11, BECN1, MCL1, ZNF263, C8orf76, DAZAP1, GPX4, FASN, AKR1C3, ATF4, ACSL4, NF2, SCD, CDH1

Caption: Regulatory factors involved in sensitivity and resistance to ferroptosis in HCC patients treated with sorafenib. These regulatory factors mainly participate in sensitivity and resistance to ferroptosis in HCC cells treated with sorafenib through three pathways. (A) Labile iron pool: Inhibition of CISD2 promotes excessive iron accumulation through autophagy, resulting in sorafenib-induced ferroptosis in resistant cells. LIFR sensitizes HCC cells to sorafenib-induced ferroptosis through NF-κB inhibition and the subsequent downregulation of iron-sequestering LCN2. (B) The biosynthesis of PUFAs: Activation of the HBXIP/SCD axis via coactivation of ZNF263 reduces the anticancer activity of sorafenib and suppresses ferroptosis. MiR-23a-3p acts as a direct suppressor of ferroptosis by targeting the 3'UTR of ACSL4. The ETS1/miR‑23a‑3p/ACSL4 axis contributes to sorafenib resistance in HCC by regulating ferroptosis. Inhibition of the Hippo signalling pathway can activate YAP to promote the transcription of ACSL4, thereby promoting ferroptosis. The interaction mediated by E-cadherin in HepG2 cells suppresses ferroptosis by activating the intracellular NF2 and Hippo signalling pathways. (C) The defensive system against ferroptosis: In sorafenib-resistant HCC cells, YAP/TAZ and ATF4 are activated in the nucleus where they induce SLC7A11 expression. AKR1C3 suppresses ferroptosis through the regulation of YAP/SLC7A11. Binding between BECN1 and SLC7A11 increases, which inhibits the activity of System Xc- and the triggering of ferroptosis in sorafenib-treated HCC cells via the SHP-1/STAT3/MCL1 axis. C8orf76 and DAZAP1 reduce cellular sensitivity to sorafenib by acting on SLC7A11 through different mechanisms. Additionally, targeting the FASN/HIF1α/SLC7A11 pathway could resensitize HCC cells to sorafenib. S1R and macropinocytosis negatively regulate sorafenib-induced ferroptosis
Paper: Current Progress of Ferroptosis Study in Hepatocellular Carcinoma. Xinyue Zhu, et al. Int J Biol Sci. 2024;20(9). PMC11234204, F5
Pathway figure: Regulatory factors involved in sensitivity and resistance to ferroptosis in HCC patients treated with sorafenib
